Acyl-coenzyme A synthetase ACSM5, mitochondrial (ACSM5, UniProt Q6NUN0)

Organism: Homo sapiens
Cofactors: Magnesium
EC: 6.2.1.2

Reactions catalysed:
Valproic acid + Adenosine triphosphate + Coenzyme A => Valproic acid CoA + Adenosine monophosphate + Pyrophosphate

Function:
Has medium-chain fatty acid:CoA ligase activity with broad substrate specificity (in vitro). Acts on acids from C(4) to C(11) and on the corresponding 3-hydroxy- and 2,3- or 3,4-unsaturated acids (in vitro) (By similarity).